Caption: Biosynthetic pathway for production of queuosine with the oQ reductase step elucidated in this manuscript boxed. The block arrow denotes a series of steps analogous to purine salvage/repair, which convert the 7-cyano-7-deazaguanine base to toyocamycin.
Paper: Discovery of epoxyqueuosine (oQ) reductase reveals parallels between halorespiration and tRNA modification. Zachary D. Miles, et al. Proc Natl Acad Sci U S A. 2011 May 3;108(18):7368-7372. PMC3088584, F1
Pathway figure: Biosynthetic pathway for production of queuosine with the oQ reductase step elucidated in this manuscript boxed
